The secretory pathway and UPR under different conditions
Transcriptome Analysis of Recombinant Protein Secretion by Aspergillus nidulans and the Unfolded-Protein Response In Vivo. Andrew H. Sims, et al. Appl Environ Microbiol. 2005 May;71(5):2737-2747. PMC1087583, F5

Model of the secretory pathway and UPR under different conditions. (A) Recombinant protein secretion induction of UPR. (B) Secretion blocker induction of UPR. Boxes represent known and putative secretion genes. Orthologs to yeast genes are in italics. Red, genes up-regulated; green, genes down-regulated; white, no significant change; grey, not present on the microarray. lE, late endosome, eE, early endosome.

Automatic matches of the figure's words to Homo sapiens gene names (unchecked): VPS41, SEC63, UBA1
